SynGO synapse annotation of Map1a
GO-CAM causal activity model. Organism: Rattus norvegicus.
Rationale: Figure 2a,b: LC2 (MAP1A light chain 2) is enriched in synaptosomal plasma membranes and (crude) synaptosomal fractions prepared from rat brain. LC2 was detected in PSD fractions, albeit at lower abundance than plasma membrane. MAP1A heavy chain was mostly expressed in the cytosolic fraction, like beta-tubulin and actin. Figure 2c: "Next, we sought to determine the distribution of LC2 at presynaptic terminals in more detail by immuno-electron microscopy of perfusion fixed brain tissue. LC2 was observed adjacent to the plasma membrane near or at the active zones or near the postsynaptic density" Figure 2d,e: Immunofluorescence imaging of 14DIV rat hippocampal neurons showed LC2 in punctate staining along neuronal processes and partially colocalized with synaptophysin (SYP).. Experimental description: M&M: "Preparation of crude synaptosomes and synaptosomal fractions. Rat brain synaptosomes and fractionation were prepared as described previously (Leenders et al., 2004)." siRNA "To design the siRNA duplex, three sequences unique to MAP1A HC and LC2 were selected from the open reading frame of rat MAP1A (NM_030995). siRNA1 corresponds to a HC coding sequence (nt3827-3847), siRNA2 and siRNA3 were against the LC2 coding sequences (nt8496-8512) and (nt8746-8766), respectively." Antibody 'Rabbit polyclonal anti-LC2 antibody was raised against the His-tagged N-terminal half of LC2"

Annotated activities:
1. activity of Map1a [PMID 18971475]
   occurs in: postsynaptic density (part of glutamatergic synapse (part of cerebral cortex)) [PMID 18971475]

2. activity of Map1a [PMID 18971475]
   occurs in: postsynaptic density (part of hippocampal formation) [PMID 18971475]

Gene products: Map1a